Mechanistic Target of Rapamycin Complex 2 Regulation of the Primary Human Trophoblast Cell Transcriptome
Mechanistic Target of Rapamycin Complex 2 Regulation of the Primary Human Trophoblast Cell Transcriptome. Fredrick J. Rosario, et al. Front Cell Dev Biol. 2021;9:670980. PMC8599300, F4

Rictor silencing up regulated components of IL-6 signaling in PHT cells. Graphical representation of PHT cell IL-6 signaling networks identified by Ingenuity Pathway Analysis (IPA) following rictor silencing. Molecular relationships between genes up-regulated (red) or no change (white) in expression after rictor silencing are shown; CSNK2A1, Casein kinase 2 alpha 1; IL6, Interleukin 6; IL6ST, Interleukin 6 signal transducer; PIK3R1, Phosphoinositide-3-kinase regulatory subunit 1; VEGFA, Vascular endothelial growth factor A.

Possible Homo sapiens genes, matched automatically to the figure's text: LBP, CD14, ELK1, TNF, TRAF2, MAPKAPK2, SRF, A2M, CRP, JAK2, STAT3, SOCS1, SOCS3
Possible Mus musculus genes, matched automatically to the figure's text: Lbp, Cd14, Tnf, Traf2, Mapkapk2, Srf, ras, A2m, Crp, Jak2, Stat3, Socs1, Socs3
